tributyltin
Patella vulgata, Comparative Toxicogenomics Database, MeSH C011559

Tributyltin results in increased activity of protein:
- RXR (PMID 30639747)

Effects on cell and tissue processes:
- [tributyltin results in increased activity of RXR protein] which results in increased positive regulation of DNA-templated transcription, in COS Cells (PMID 30639747)
